Kif3a: innate immunity interactions
Curated in InnateDB. Organism: Mus musculus.

- Stab1 interacts with Kif3a (physical association; Kif3a dna). chromatin immunoprecipitation assay, T-helper 2 cell, PMID 17057718